Candidate Homo sapiens genes, from OCR of the figure and alias matching: STT3A, CLTA, CLTB, CLTC, LEP, ADIPOQ, PRKAA1, PRKAA2, PRKAB1, PRKAB2, PRKAG1, PRKAG2, PRKAG3, PNPLA2, ACACA

Caption: Schematic illustration of TMC-Zein-Q nanoparticles for anti-obesity. TMC-Zein-Q nanoparticles showed great intestinal permeability and mucoadhesion, and improved the bioavailability of quercetin in mice via the paracellular pathway. They could significantly inhibit the weight gain in mice fed with HFD and increase the mRNA expression levels of AdipoQ and ATGL while significantly decreasing the levels of LEP, SREBP-1c, ACACa, and SCD1 in adipocytes
Paper: Zein and Trimethyl Chitosan-Based Core–Shell Nanoparticles for Quercetin Oral Delivery to Enhance Absorption by Paracellular Pathway in Obesity Mice. Zijian Dai, et al. Biomater Res. 2025 Apr 28;29(NA). PMC12034925, F7
Pathway figure: TMC-Zein-Q nanoparticles for anti-obesity
